Benz(a)Anthracenes
Rattus norvegicus, Comparative Toxicogenomics Database, MeSH D001551

Benz(a)Anthracenes analog results in increased expression of mRNA:
- Akr1c14, Cyp1a1, Cyp1b1 (PMID 18205319)

Benz(a)Anthracenes results in increased expression of mRNA:
- Gsta2 (PMID 9614203)

Benz(a)Anthracenes analog results in increased phosphorylation of protein:
- Tp53 (PMID 18205319)

Interactions in context:
- Glucocorticoids inhibits the reaction [Benz(a)Anthracenes results in increased expression of GSTA2 mRNA] (PMID 9614203)
